Organism: Solanum lycopersicum
Source: GreenCells
Tissue: shoot apex

Published markers (8):
- LOC101255543 (65-kDa microtubule-associated protein 3-like):  -
- LOC101254356 (protein PHLOEM PROTEIN 2-LIKE A1):  -
- Solyc02g069040.4:  -
- SUT2 (sucrose transporter-like protein):  -
- Solyc11g017010.2:  -
- LOC101255163 (lectin):  -
- SUT4 (sucrose transporter):  -
- LOC101246975 (lectin):  -

Cell type: Companion cells, shoot apex
